chrysin
Xenopus laevis, Comparative Toxicogenomics Database, MeSH C043561

Interactions in context:
- chrysin binds to and results in increased activity of AR.L protein (PMID 33049310)
- chrysin binds to and results in increased activity of ESR2.L protein (PMID 33049310)
- chrysin binds to and results in increased activity of THRA.L protein (PMID 33049310)
